# CTNNA2
Organism: Homo sapiens
Identifier: P26232
Protein name: Catenin alpha-2

Regulation collected from pathway and interaction resources:
- AR (Androgen receptor) regulates transcription of CTNNA2 [HTRIdb; PMID 20610535]
- CTNNB1 (Catenin beta-1) induces transcription of CTNNA2 [TFactS; PMID 12782598]
- E2F4 (Transcription factor E2F4) regulates transcription of CTNNA2 [HTRIdb; PMID 17531812]
- GATA3 (Trans-acting T-cell-specific transcription factor GATA-3) induces transcription of CTNNA2 [HTRI, HTRIdb, DoRothEA confidence D; PMID 19559773]
- Binding partners, no direction known: CTNNB1 [HINT, IntAct, Wang; PMID 17679699, 33961781, 36950384]; ZNF639 [IntAct, Lit-BM-17; PMID 16182284]

Intercellular roles and location: adhesion, cell adhesion, intracellular, plasma membrane
NetPath pathways: Transforming growth factor beta (TGF-beta) receptor